A logical model

- ip3 [cytosol]: symbol S_35; initial 0; levels 0-1. There are three forms of IP3: Inositol-trisphosphate 3-kinase A, UniProt ID: P23677 (activated by calmodulin [3]). Inositol-trisphosphate 3-kinase B,
- akt [cytosol]: symbol S_37; initial 0; levels 0-1.
- dum_cebp_saa [cytosol]: symbol S_38; initial 0; levels 0-1. Dummy Species [1].
- gab1_mem_p [cytosol]: symbol S_39; initial 0; levels 0-1. Y-phosphorylated Gab1 (membrane- bound) [1]. GRB2-associated binding protein 1 UniProt
- ras [cytosol]: symbol S_40; initial 0; levels 0-1. Ras-like Protein UniProt Accession ID: P0CQ42
- gab1_mem [cytosol]: symbol S_41; initial 0; levels 0-1. GRB2-associated binding protein 1 UniProt ID : Q13480
- crp [cytosol]: symbol S_42; initial 0; levels 0-1. C-reactive protein, pentraxin-related
- gp130s [cytosol]: symbol S_43; initial 0; levels 0-1. Soluble GP130 [1]. Interleukin 6 signal transducer (gp130, oncostatin M receptor)
- mek6 [cytosol]: symbol S_44; initial 0; levels 0-1. Mitogen-activated protein kinase kinase 6 [Homo sapiens(human)]
- rac1 [cytosol]: symbol S_46; initial 0; levels 0-1. Ras-related C3 botulinum toxin substrate 1 (rho family, small GTP binding protein
- ir [cytosol]: symbol S_47; initial 0; levels 0-1. Insulin Receptor UniProt ID: P06213 Gene Name: INSR
- cmyc [cytosol]: symbol S_49; initial 0; levels 0-1. v-myc avian myelocytomatosis viral oncogene homolog UniProt ID:P01106
- stat3_py [cytosol]: symbol S_50; initial 0; levels 0-1. Y-phosphorylated and homodimerised STAT3 [1]. Signal transducer and activator of transcription 3 (acute-phase response factor) (STAT3) UniProt Accession ID: P40763 Gene Name: STAT3 Gene ID: 6774
- p70s6k [cytosol]: symbol S_51; initial 0; levels 0-1. Ribosomal protein S6 kinase, 70kDa, polypeptide 1 UniProt ID: P23443
- junb [cytosol]: symbol S_52; initial 0; levels 0-1. jun B proto-oncogene UniProt ID: P17275
- pi3k [cytosol]: symbol S_53; initial 0; levels 0-1. Phosphatidylinositol-4,5-bisphosphate 3-kinase, catalytic subunit alpha [Homo sapiens(human)]
- fkhr [cytosol]: symbol S_54; initial 0; levels 0-1. Forkhead box protein O1 UniProt ID: Q12778
- stat1_py [cytosol]: symbol S_55; initial 0; levels 0-1. Y-phosphorylated and homodimerised STAT1 [1]. Signal transducer and activator of transcription 1 Uniport ID: P42224 Gene Nam
- mekk1 [cytosol]: symbol S_59; initial 0; levels 0-1. Mitogen-activated protein kinase kinase kinase 1, E3 ubiquitin protein ligase UniProt ID: Q13233
- pkcd [cytosol]: symbol S_60; initial 0; levels 0-1. Protein kinase C, delta
- saa [cytosol]: symbol S_61; initial 0; levels 0-1. Serum amyloid A1 [Homo sapiens (human)] UniProt ID: P0DJI8
- dum_gab1_kin_or_jak1_gab1_mem_p [cytosol]: symbol S_62; initial 0; levels 0-1. Dummy Species [1].
- gp80s_a [cytosol]: symbol S_63; initial 0; levels 0-1. Ligand-occupied gp80s [1]. Interleukin 6 receptor
- camk24 [cytosol]: symbol S_64; initial 0; levels 0-1. Represents Ca2+/Calmodulin (CAM- dependent protein kinase 2 or Ca2+/Calmodulin (CAM- dependent protein kinase 4 [1]: Calcium/calmodulin-dependent protein kinase II beta
- socs1 [cytosol]: symbol S_65; initial 0; levels 0-1. Suppressor of cytokine signaling 1 [Homo sapiens(human)]
- mek1 [cytosol]: symbol S_66; initial 0; levels 0-1. Mitogen-activated protein kinase kinase 1 [Homo sapiens(human)]
- raf1 [cytosol]: symbol S_67; initial 0; levels 0-1. v-Raf-1 murine leukemia viral oncogene homolog 1 UniProt ID: P04049 Gene Name: RAF1 Gene ID: 5894
- dum_mtorc1_or_pkcd_stat3_ta [cytosol]: symbol S_68; initial 0; levels 0-1. Dummy Species [1].
- erk12 [cytosol]: symbol S_69; initial 0; levels 0-1. For this model, erk 1 is not differentiated from erk2. This node therefore represents either erk 1 or erk 2 [1]. Mitogen-activated protein kinase 3
- tdum_socs1_vav [cytosol]: symbol S_70; initial 0; levels 0-1. Timescale dummy species [1].
- mtorc2 [cytosol]: symbol S_71; initial 0; levels 0-1. mTOR complex 2 consists of [1]: Mechanistic target of rapamycin (serine/threonine kinase) UniProt ID: P42345
- a2m_gfbg [cytosol]: symbol S_72; initial 0; levels 0-1. This node represents alpha2-macroglobulin and gamma fibirnogen [1]. Alpha-2-macroglobulin [Homo sapiens (human)]
- dum_pkcd_camk24_stat1_ta [cytosol]: symbol S_73; initial 0; levels 0-1. Dummy Species [1].
- pro_hgf [cytosol]: symbol S_74; initial 0; levels 0-1. Inactive HGF precursor Hepatocyte growth factor (hepapoietin A; scatter factor) [Homo sapiens (human)] UniProt ID:&n
- ras_gap [cytosol]: symbol S_75; initial 0; levels 0-1. RAS p21 protein activator also known as: Ras GTPase-activating protein 1 UniProt ID: P20936 Gene Name: RASA1 Gene ID: 5921
- bad [cytosol]: symbol S_76; initial 0; levels 0-1. BCL2-associated agonist of cell death [Homo sapiens (human)]
- mek4 [cytosol]: symbol S_77; initial 0; levels 0-1. Mitogen-activated protein kinase kinase 4 [Homo sapiens (human)]
- casp9 [cytosol]: symbol S_79; initial 0; levels 0-1. Caspase 9, apoptosis-related cysteine peptidase UniProt ID: P55211 Gene Name:&nbs
- cebpb [cytosol]: symbol S_80; initial 0; levels 0-1. UniProt ID: P17676 Recommended
- tdum_socs3_shp2 [cytosol]: symbol S_81; initial 0; levels 0-1. Timescale dummy species [1].
- jak1 [cytosol]: symbol S_82; initial 0; levels 0-1. Janus kinase 1

This is IL-6 Signalling (SBML model, repository soli/trap-spaces-as-siphons).

Publication: PMID 21968890

The pro-inflammatory cytokines interleukin 1 (IL-1) and 6 (IL-6) are crucially involved in the regulation of a multitude of physiological processes, in particular coordinating the immune response upon bacterial infection and tissue injury. Both interleukins induce complex signalling cascades and trigger the production of mitogenic, pro-proliferative, anti-apoptotic, chemotactic, and pro-angiogenic factors thereby affecting the delicate balance between regenerationvs. invasive growth, tumourigenesis and metastasis. Moreover, several links to insulin resistance have been found within their associated signalling networks. Focusing on this from a systems biology perspective, we introduce comprehensive large-scale network models of IL-1 and IL-6 signalling which are based on a logical modelling approach and reflect the current biological knowledge. Theoretical network analysis enabled us to uncover general topological features and to make testable predictions on the stimulus-response behaviour of the networks. In this context, non-intuitive network-wide species dependencies as well as structures of regulatory feedback and feed-forward mechanisms could be characterised. By integrating high-throughput phosphoproteomic data from primary human hepatocytes we optimised the model structures to obtain models with high prediction accuracy for hepatocytes. Our model-based data analysis, for instance, suggested model modifications regarding (i) Akt contribution to IL-1-stimulated p38 MAPK activation and (ii) insignificant p38 MAPK activation in response to IL-6. In light of the presented results and in conjunction with the detailed model documentations, both models hold great potential for theoretical studies and practical applications. (part 2 of 3)